MNXR134734: reaction in the MetaNetX namespace

Reaction: Premithramycin A3 + 2 dTDP-beta-D-olivose = Premithramycin B + 2 dTDP
Not balanced or not checked.
Compounds:
- Premithramycin A3 (MNXM1372055; seedM:cpd09139), C40H49O18, charge -1, SMILES CO[C@@H]1C(=O)C(C(C)=O)=C([O-])[C@@]2(O[C@H]3C[C@@H](O[C@H]4C[C@@H](O[C@H]5C[C@](C)(O)[C@H](O)[C@@H](C)O5)[C@@H](O)[C@@H](C)O4)[C@H](O)[C@@H](C)O3)C(=O)C3=C(C=C4C=C(O)C=C(O)C4=C3O)C[C@@H]12
- dTDP-beta-D-olivose (MNXM5729; seedM:cpd09196)
- Premithramycin B (MNXM1372565; seedM:cpd09141), C53H71O24, charge -1, SMILES CO[C@@H]1C(=O)C(C(C)=O)=C([O-])[C@@]2(O[C@H]3C[C@@H](O[C@H]4C[C@@H](O[C@H]5C[C@](C)(O)[C@H](O)[C@@H](C)O5)[C@@H](O)[C@@H](C)O4)[C@H](O)[C@@H](C)O3)C(=O)C3=C(C=C4C=C(O[C@H]5C[C@@H](O[C@H]6C[C@@H](O)[C@H](O)[C@@H](C)O6)[C@H](O)[C@@H](C)O5)C(C)=C(O)C4=C3O)C[C@@H]12
- dTDP (MNXM152; chebi:58369), C10H13N2O11P2, charge -3, SMILES CC1=CN([C@H]2C[C@H](O)[C@@H](COP(=O)([O-])OP(=O)([O-])[O-])O2)C(=O)NC1=O

The same reaction in each source database:
- ModelSEED rxn04552: Premithramycin A3 + 2 dTDP-beta-D-olivose = 2 dTDP + Premithramycin B
